mir124-1 (ZFIN:ZDB-MIRNAG-081208-2)
Organism: Danio rerio
Type: Gene Ontology causal activity model

Annotated activities:
- mir124-1 acts causally upstream of or within oligodendrocyte development [mutant phenotype: PMID 26159098]
- mir124-1 acts causally upstream of or within axonogenesis [mutant phenotype: PMID 26159098]